RHEA:40743: ginsenosidase type III

Enzyme classification: EC 3.2.1.191, ginsenosidase type III
Equation: (20S)-ginsenoside Rd + 2 H2O = (20S)-ginsenoside C-K + 2 D-glucose
Left side:
- (20S)-ginsenoside Rd [ginsenoside Rd]: CHEBI:67988; formula C48H82O18, charge 0; SMILES CC(C)=CCC[C@](C)(O[C@@H]1O[C@H](CO)[C@@H](O)[C@H](O)[C@H]1O)[C@H]1CC[C@]2(C)[C@@H]1[C@H](O)C[C@@H]1[C@@]3(C)CC[C@H](O[C@@H]4O[C@H](CO)[C@@H](O)[C@H](O)[C@H]4O[C@@H]4O[C@H](CO)[C@@H](O)[C@H](O)[C@H]4O)C(C)(C)[C@@H]3CC[C@]12C
- 2 x H2O [water]: CHEBI:15377; formula H2O, charge 0; SMILES O
Right side:
- (20S)-ginsenoside C-K [ginsenoside C-K]: CHEBI:77146; formula C36H62O8, charge 0; SMILES CC(C)=CCC[C@](C)(O[C@@H]1O[C@H](CO)[C@@H](O)[C@H](O)[C@H]1O)[C@H]1CC[C@]2(C)[C@@H]1[C@H](O)C[C@@H]1[C@@]3(C)CC[C@H](O)C(C)(C)[C@@H]3CC[C@]12C
- 2 x D-glucose [D-glucopyranose]: CHEBI:4167; formula C6H12O6, charge 0; SMILES OC[C@H]1OC(O)[C@H](O)[C@@H](O)[C@@H]1O
Reaction SMILES (left to right): [H][C@]12C[C@@H](O)[C@]3([H])[C@@]([H])([C@](C)(CCC=C(C)C)O[C@@H]4O[C@H](CO)[C@@H](O)[C@H](O)[C@H]4O)CC[C@@]3(C)[C@]1(C)CC[C@@]1([H])C(C)(C)[C@@H](O[C@@H]3O[C@H](CO)[C@@H](O)[C@H](O)[C@H]3O[C@@H]3O[C@H](CO)[C@@H](O)[C@H](O)[C@H]3O)CC[C@]21C.[H]O[H].[H]O[H]>>[H][C@]12C[C@@H](O)[C@]3([H])[C@@]([H])([C@](C)(CCC=C(C)C)O[C@@H]4O[C@H](CO)[C@@H](O)[C@H](O)[C@H]4O)CC[C@@]3(C)[C@]1(C)CC[C@@]1([H])C(C)(C)[C@@H](O)CC[C@]21C.OC[C@H]1OC(O)[C@H](O)[C@@H](O)[C@@H]1O.OC[C@H]1OC(O)[C@H](O)[C@@H](O)[C@@H]1O
Status: approved, chemically balanced.
Cross-references: MetaCyc RXN-14617

Literature: PMID:22450790, PMID:23717145, PMID:20622122
